# PKP1

Organism: Saccharomyces cerevisiae S288C
Source: Gene Ontology annotations (SGD)

Targets (1):
- PDA1 (S000000980), pyruvate dehydrogenase (acetyl-transferring) subunit E1 alpha: target of pyruvate dehydrogenase (acetyl-transferring) kinase activity, mutant phenotype, PMID 16643908

Regulator gene: S000001304, protein kinase PKP1
